Drug: Urapidil hydrochloride
KEGG drug D08662
Also called: Ebrantil (TN)

[Properties]
  Formula: C20H29N5O3. HCl
  Exact mass: 423.2037
  Mol weight: 423.94

[Efficacy]
  Antihypertensive, alpha1-Adrenergic receptor antagonist

[Targets]
  ADRA1

[Pathways of the targets]
  Neuroactive ligand-receptor interaction (hsa04080)
  Adrenergic signaling in cardiomyocytes (hsa04261)
  Vascular smooth muscle contraction (hsa04270)

[Metabolism]
  Enzyme: CYP2D6

[Interactions]
  Drug interaction

[Class]
  Cardiovascular agent
  DG01466  Adrenergic receptor antagonist
  DG01465  alpha-Adrenergic receptor antagonist
  DG01457  alpha1-Adrenergic receptor antagonist
  DG01739  Peripherally-acting antiadrenergic
  DG03231  Antihypertensive
  Metabolizing enzyme substrate
  DG01644  CYP2D6 substrate

[Classification]
  Anatomical Therapeutic Chemical (ATC) classification > C CARDIOVASCULAR SYSTEM > C02 ANTIHYPERTENSIVES > C02C ANTIADRENERGIC AGENTS, PERIPHERALLY ACTING > C02CA Alpha-adrenoreceptor antagonists > C02CA06 Urapidil
  Drug groups > Cardiovascular agent > DG01466  Adrenergic receptor antagonist > DG01465  alpha-Adrenergic receptor antagonist > DG01457  alpha1-Adrenergic receptor antagonist > DG00257  Urapidil
  Drug groups > Cardiovascular agent > DG01739  Peripherally-acting antiadrenergic > DG00257  Urapidil
  Drug groups > Cardiovascular agent > DG03231  Antihypertensive > DG00257  Urapidil
  Drug groups > Metabolizing enzyme substrate > DG01644  CYP2D6 substrate > DG00257  Urapidil
  Target-based classification of drugs > G Protein-coupled receptors > Rhodopsin family > Adrenaline > ADRA1
  Drug metabolizing enzymes and transporters [br08309.html] > Drug metabolizing enzymes

[Comment]
  ATC code: C02CA06
  Chemical structure group: DG00257
  Product (DG00257): D01333<JP>

[Cross-references]
  CAS: 64887-14-5
  PubChem: 96025345
  LigandBox: D08662
